Mitochondrion-targeted RNA therapies as a potential treatment strategy for mitochondrial diseases
Mitochondrion-targeted RNA therapies as a potential treatment strategy for mitochondrial diseases. Timofei Chernega, et al. Mol Ther Nucleic Acids. 2022 Dec 13;30:359-377. PMC9664406, F4

The RNA importome of human mitochondriaSome nucleus-encoded RNAs are actively imported into the mitochondrial matrix. They play a variety of roles in mitochondria, ranging from cytosol-mitochondrion signaling to participation in mitochondrial essential processes such as translation or mtRNA metabolism., All of the known imported RNA species are non-coding, and no mRNA has been reported to be naturally targeted for import into human mitochondria. Most of the mitochondrial functions of the imported RNAs remain undefined and can be different from the functions of these RNAs in the cytosol. At the top, the types of imported RNA species, their mechanism of import, and their function in mitochondria are shown. From left to right, these are as follows. tRNA (tRNAGlnUUG, tRNAGlnCUG, and tRNALeuUAA)., Cytosolic function: translation. Mitochondrial function: mitochondrial translation; could play a role in conditional adaptation in mitochondrial protein synthesis. Import mechanism: not well defined in humans; ATP dependent; may require cytosolic factors and be similar to that in S. cerevisiae (reviewed here: Kamenski et al.). 5S rRNA. Cytosolic function: structural component of a large subunit of cytosolic ribosomes. Mitochondrial functions: still to be defined. Does not act as a scaffold for mitochondrial ribosomes. Disruption of 5S rRNA import leads to a decrease in mitochondrial translation. Import mechanism: pre-MRP-L18 binds the ƴ-domain of 5S rRNA in the cytosol; this exposes the α domain of 5S rRNA, which binds nascent rhodanese, displacing pre-MRP-L18 in the process. The rhodanese-5S rRNA complex is then imported into mitochondria. PNPase may be involved in transfer of 5S rRNA because its knockdown leads to decreased import of 5S rRNA. Import determinants: ƴ-domain (specifically loop E and helix IV) and α domain (helix I). RPPH1 (RNA component of RNAse P; H1 RNA). Cytosolic function: component of RNAse P, 5′ tRNA maturation. Mitochondrial function: mitochondrial localization induces replicative cellular senescence. May play a role in mt-tRNA maturation as a part of mitochondrial RNAse P. Import mechanism: mediated by PNPase., Import determinants: 20-nt stem-loop, nucleotides 115–134 (NR_002312.1). RMRP (RNA component of RNAse MRP). Cytosolic function: component of the nuclear RNAse MRP; 5′ 5.8S rRNA maturation; participates in generation of double-stranded RNA (dsRNA) precursors of siRNA; cell cycle progression., Mitochondrial function: not firmly defined. May participate in mitochondrial RNA metabolism in a complex with GRSF1., Import mechanism: exported from the nucleus in a complex with HuR. The precise mechanism of RMRP transport through the mitochondrial membrane is unknown, although it has been hypothesized that it may cross the OMM via the TOMM40 complex and intramembrane space (IMS) in a PNPase-dependent manner. It has also been shown that levels of GRSF1 (associated with RMRP in the mitochondrial matrix) in mitochondria can affect RMRP localization. Import determinants: 20-nt stem-loop, Nucleotides 151–170 (NR_003051.3). GAS5 (growth arrest-specific 5). Cytosolic function: RNA sponge to buffer miRNAs; regulates INSR transcription in adipocytes; acts as a decoy hormone response element for glucocorticoid receptor (GR).,, Mitochondrial function: modulates mitochondrial tricarboxylic acid (TCA) cycle flux. Import mechanism: Unknown. Import determinants: GAS5-loop 2. hTERC (human telomerase RNA gene). Cytosolic function: telomerase-related functions; Cellular senescence and cognitive decline in mice as hTERC-53., Mitochondrial function: mitochondrion-cytosol communication (hTERC-53 export is affected by mitochondrial function). Import mechanism: mediated by PNPase. Import determinants: stem-loop structure, similar to the ones found in RPPH1 and RMRP. miRNA (various miRNAs; e.g., miR-1, miR-181c, miR-378, and others); pre-miRNAs).,,,,,, Cytosolic function: repress gene expression at the post-transcriptional level. Mitochondrial function: stimulate or inhibit mitochondrial gene expression, suppress mtDNA transcription, cytosol-mitochondrion crosstalk.,,, Import mechanism: It is unknown whether all miRNAs share the same import mechanism. PNPase participates in import of miR-378. Import determinants: unknown. SAMMSON (survival-associated mitochondrial melanoma-specific oncogenic non-coding RNA). Cytosolic function: facilitates p32 trafficking to mitochondria in melanoma cells., Mitochondrial function: unknown. Import mechanism: unknown. Import determinants: unknown. Straight green arrows indicate that the import mechanism is still unknown. Arrows going to PNPase mean that the import pathway involves PNPase in the IMS. OMM, outer mitochondrial matrix; IMS, intramembrane space; IMM, inner mitochondrial membrane; matrix, mitochondrial matrix. Question marks mean that the function/import mechanism is plausible based on the current state of knowledge but has not yet been definitively proven.

Automatic matches of the figure's words to Homo sapiens gene names (unchecked): MT-TA, RPPH1, RMRP, GRSF1, GAS5, SAMMSON
Automatic matches of the figure's words to Mus musculus gene names (unchecked): mt-Ta, Rpph1, Rmrp, Grsf1, Gas5
